Organism: Arabidopsis thaliana
Source: ATRM (Arabidopsis Transcriptional Regulatory Map)

Repressed targets (1):
- DFR (AT5G42800), dihydroflavonol 4-reductase: PMID 17376028

Regulon: BHLH32 regulon
Regulator gene: AT3G25710, basic helix-loop-helix 32
